Siae: innate immunity interactions
Curated in InnateDB. Organism: Mus musculus.

Foxa1 physically associates with Siae promoter (physical association; Siae DNA). chromatin immunoprecipitation assay, hepatoma cell line, PMID 14521963